Organism: Homo sapiens
Source: ICELLNET, functional category of intercellular communication
Parent category: receptor

Members (5):
1. CSF1R, FLT3, KIT, PDGFRA, PDGFRB

Category: cytokine rtk